MNXR130139: streptopain

Reaction: AG-3-nitrotyrosine + 2-Aminobenzoyl-AFK = 2-Aminobenzoyl-AFKAG-3-nitrotyrosine + H2O
Not balanced or not checked.
EC numbers: 3.4.22.10 (streptopain)

The same reaction in each source database:
- SABIO-RK 10902: H2O + 2-Aminobenzoyl-AFKAG-3-nitrotyrosine = AG-3-nitrotyrosine + 2-Aminobenzoyl-AFK
